Reaction: 2 4-Formylphenoxy radical (MNXM1137154) + 2 H2O (WATER) = 2 4-hydroxybenzaldehyde (MNXM577) + H2O2 (MNXM732620)
Not balanced or not checked.

The same reaction in each source database:
- SABIO-RK: H2O2 + 2 4-Hydroxybenzaldehyde = 2 H2O + 2 4-Formylphenoxy radical

Names: peroxidase
EC numbers: 1.11.1.7 (peroxidase)
Source identifiers: SABIO-RK 11440
MetaNetX MNXR194719
